A KEGG BRITE hierarchy (part 1 of 2)

800 Neoplasms, NOS
8000/0 Neoplasm, benign
8000/1 Neoplasm, uncertain whether benign or malignant
8000/3 Neoplasm, malignant
8000/6 Neoplasm, metastatic
8000/9 Neoplasm, malignant, uncertain whether primary or metastatic
8001/0 Tumor cells, benign
8001/1 Tumor cells, uncertain whether benign or malignant
8001/3 Tumor cells, malignant
8002/3 Malignant tumor, small cell type
8003/3 Malignant tumor, giant cell type
8004/3 Malignant tumor, spindle cell type
8005/0 Clear cell tumor, NOS
8005/3 Malignant tumor, clear cell type

801-804 Epithelial neoplasms, NOS
8010/0 Epithelial tumor, benign
8010/2 Carcinoma in situ, NOS
8010/3 Carcinoma, NOS
8010/6 Carcinoma, metastatic, NOS
8010/9 Carcinomatosis
8011/0 Epithelioma, benign
8011/3 Epithelioma, malignant
8012/3 Large cell carcinoma, NOS
8013/3 Large cell neuroendocrine carcinoma
8014/3 Large cell carcinoma with rhabdoid phenotype
8015/3 Glassy cell carcinoma
8020/3 Carcinoma, undifferentiated, NOS
8021/3 Carcinoma, anaplastic, NOS
8022/3 Pleomorphic carcinoma
8023/3 Nuclear protein in testis (NUT) associated carcinoma
8030/3 Giant cell and spindle cell carcinoma
8031/3 Giant cell carcinoma
8032/3 Spindle cell carcinoma, NOS
8033/3 Pseudosarcomatous carcinoma
8034/3 Polygonal cell carcinoma
8035/3 Carcinoma with osteoclast-like giant cells
8040/0 Tumorlet, benign
8040/1 Tumorlet, NOS
8041/3 Small cell carcinoma, NOS
8042/3 Oat cell carcinoma
8043/3 Small cell carcinoma, fusiform cell
8044/3 Small cell carcinoma, intermediate cell
8045/3 Combined small cell carcinoma
8046/3 Non-small cell carcinoma

805-808 Squamous cell neoplasms
8050/0 Papilloma, NOS
8050/2 Papillary carcinoma in situ
8050/3 Papillary carcinoma, NOS
8051/0 Verrucous papilloma
8051/3 Verrucous carcinoma, NOS
8052/0 Squamous cell papilloma, NOS
8052/2 Papillary squamous cell carcinoma, non-invasive
8052/3 Papillary squamous cell carcinoma
8053/0 Squamous cell papilloma, inverted
8054/0 Warty dyskeratoma
8054/3 Warty carcinoma
8060/0 Squamous papillomatosis
8070/0 Actinic keratosis
8070/2 Squamous cell carcinoma in situ, NOS
8070/3 Squamous cell carcinoma, NOS
8070/6 Squamous cell carcinoma, metastatic, NOS
8071/2 Differentiated intraepithelial neoplasia
8071/3 Squamous cell carcinoma, keratinizing, NOS
8072/0 Large cell acanthoma
8072/3 Squamous cell carcinoma, large cell, nonkeratinizing, NOS
8073/3 Squamous cell carcinoma, small cell, nonkeratinizing
8074/3 Squamous cell carcinoma, spindle cell
8075/3 Squamous cell carcinoma, adenoid
8076/2 Squamous cell carcinoma in situ with questionable stromal invasion
8076/3 Squamous cell carcinoma, microinvasive
8077/0 Squamous intraepithelial neoplasia, low grade
8077/2 Squamous intraepithelial neoplasia, high grade
8078/3 Squamous cell carcinoma with horn formation
8080/2 Queyrat erythroplasia
8081/2 Bowen disease
8082/3 Lymphoepithelial carcinoma
8083/3 Basaloid squamous cell carcinoma
8084/0 Clear cell acanthoma
8084/3 Squamous cell carcinoma, clear cell type
8085/3 Squamous cell carcinoma, HPV-positive
8086/3 Squamous cell carcinoma, HPV-negative

809-811 Basal cell neoplasms
8090/1 Basal cell tumor
8090/3 Basal cell carcinoma, NOS
8091/3 Superficial basal cell carcinoma
8092/3 Infiltrating basal cell carcinoma, NOS
8093/3 Basal cell carcinoma, fibroepithelial
8094/3 Basosquamous carcinoma
8095/3 Metatypical carcinoma
8096/0 Intraepidermal epithelioma of Jadassohn
8097/3 Basal cell carcinoma, nodular
8098/3 Adenoid basal carcinoma
8100/0 Trichoepithelioma
8100/3 Trichoblastic carcinoma
8101/0 Trichofolliculoma
8102/0 Trichilemmoma
8102/3 Trichilemmocarcinoma
8103/0 Pilar tumor
8103/1 Proliferating trichilemmal cyst
8104/0 Pilar sheath acanthoma
8110/0 Pilomatricoma, NOS
8110/3 Pilomatrical carcinoma

812-813 Transitional cell papillomas and carcinomas
8120/0 Urothelial papilloma, NOS
8120/2 Urothelial carcinoma in situ
8120/3 Transitional cell carcinoma, NOS
8121/0 Sinonasal papilloma, exophytic
8121/1 Sinonasal papilloma, inverted
8121/3 Schneiderian carcinoma
8122/3 Urothelial carcinoma, sarcomatoid
8123/3 Basaloid carcinoma
8124/3 Cloacogenic carcinoma
8130/1 Papillary urothelial neoplasm of low malignant potential
8130/2 Papillary urothelial carcinoma, non-invasive
8130/3 Papillary transitional cell carcinoma
8131/3 Urothelial carcinoma, micropapillary

814-838 Adenomas and adenocarcinomas
8140/0 Adenoma, NOS
8140/1 Atypical adenoma
8140/2 Adenocarcinoma in situ, NOS
8140/3 Adenocarcinoma, NOS
8140/6 Adenocarcinoma, metastatic, NOS
8141/3 Scirrhous adenocarcinoma
8142/3 Linitis plastica
8143/3 Superficial spreading adenocarcinoma
8144/0 Adenoma, intestinal type
8144/3 Adenocarcinoma, intestinal type
8145/3 Carcinoma, diffuse type
8146/0 Monomorphic adenoma
8147/0 Basal cell adenoma
8147/3 Basal cell adenocarcinoma
8148/0 Glandular intraepithelial neoplasia, low grade
8148/2 Glandular intraepithelial neoplasia, high grade
8149/0 Canalicular adenoma
8150/0 Pancreatic neuroendocrine microadenoma
8150/3 Pancreatic neuroendocrine tumor, nonfunctioning
8151/3 Insulinoma, NOS
8152/3 Glucagonoma, NOS
8153/3 Gastrinoma, NOS
8154/3 Mixed neuroendocrine non-neuroendocrine neoplasm (MiNEN)
8155/3 Vipoma, NOS
8156/3 Somatostatinoma, NOS
8158/3 ACTH-producing tumor
8160/0 Bile duct adenoma
8160/3 Cholangiocarcinoma
8161/0 Bile duct cystadenoma
8161/3 Bile duct cystadenocarcinoma
8162/3 Klatskin tumor
8163/0 Pancreatobiliary neoplasm, non-invasive
8163/2 Papillary neoplasm, pancreatobiliary type, with high grade intraepithelial neoplasia
8163/3 Pancreatobiliary type carcinoma
8170/0 Liver cell adenoma
8170/3 Hepatocellular carcinoma, NOS
8171/3 Hepatocellular carcinoma, fibrolamellar
8172/3 Hepatocellular carcinoma, scirrhous
8173/3 Hepatocellular carcinoma, spindle cell variant
8174/3 Hepatocellular carcinoma, clear cell type
8175/3 Hepatocellular carcinoma, pleomorphic type
8180/3 Combined hepatocellular carcinoma and cholangiocarcinoma
8190/0 Trabecular adenoma
8190/3 Trabecular adenocarcinoma
8191/0 Embryonal adenoma
8200/0 Eccrine dermal cylindroma
8200/3 Adenoid cystic carcinoma
8201/2 Cribriform carcinoma in situ
8201/3 Cribriform carcinoma, NOS
8202/0 Microcystic adenoma
8204/0 Lactating adenoma
8210/0 Adenomatous polyp, NOS
8210/2 Adenocarcinoma in situ in adenomatous polyp
8210/3 Adenocarcinoma in adenomatous polyp
8211/0 Tubular adenoma, NOS
8211/3 Tubular adenocarcinoma
8212/0 Flat adenoma
8213/0 Serrated adenoma, NOS
8213/3 Serrated adenocarcinoma
8214/3 Parietal cell carcinoma
8215/3 Adenocarcinoma of anal glands
8220/0 Adenomatous polyposis coli
8220/3 Adenocarcinoma in adenomatous polyposis coli
8221/0 Multiple adenomatous polyps
8221/3 Adenocarcinoma in multiple adenomatous polyps
8230/2 Ductal carcinoma in situ, solid type
8230/3 Solid carcinoma, NOS
8231/3 Carcinoma simplex
8240/3 Neuroendocrine tumor, NOS
8241/3 Enterochromaffin cell carcinoid
8242/3 Enterochromaffin-like cell tumor, malignant
8243/3 Goblet cell carcinoid
8244/3 Mixed adenoneuroendocrine carcinoma
8245/1 Tubular carcinoid
8245/3 Adenocarcinoid tumor
8246/3 Neuroendocrine carcinoma, NOS
8247/3 Merkel cell carcinoma
8248/1 Apudoma
8249/3 Neuroendocrine tumor, grade 2
8250/0 Atypical adenomatous hyperplasia
8250/1 Pulmonary adenomatosis
8250/2 Adenocarcinoma in situ of the lung, non-mucinous
8250/3 Lepidic adenocarcinoma
8251/0 Alveolar adenoma
8251/3 Alveolar adenocarcinoma
8252/3 Bronchiolo-alveolar carcinoma, non-mucinous
8253/2 Adenocarcinoma in situ of the lung, mucinous
8253/3 Adenocarcinoma of the lung, mucinous
8254/3 Adenocarcinoma of the lung, mixed mucinous and non-mucinous
8255/3 Adenocarcinoma with mixed subtypes
8256/3 Minimally invasive adenocarcinoma, non-mucinous
8257/3 Minimally invasive adenocarcinoma, mucinous
8260/0 Papillary adenoma, NOS
8260/1 Aggressive papillary tumor
8260/3 Papillary adenocarcinoma, NOS
8261/0 Villous adenoma, NOS
8261/2 Adenocarcinoma in situ in villous adenoma
8261/3 Adenocarcinoma in villous adenoma
8262/3 Villous adenocarcinoma
8263/0 Tubulovillous adenoma, NOS
8263/2 Adenocarcinoma in situ in tubulovillous adenoma
8263/3 Adenocarcinoma in tubulovillous adenoma
8264/0 Papillomatosis, glandular
8265/3 Micropapillary carcinoma, NOS
8270/0 Chromophobe adenoma
8270/3 Chromophobe carcinoma
8271/0 Lactotroph adenoma
8272/0 Pituitary adenoma, NOS
8272/3 Pituitary carcinoma, NOS
8273/3 Pituitary blastoma
8280/0 Acidophil adenoma
8280/3 Acidophil carcinoma
8281/0 Mixed acidophil-basophil adenoma
8281/3 Mixed acidophil-basophil carcinoma
8290/0 Oxyphilic adenoma
8290/3 Oxyphilic adenocarcinoma
8300/0 Basophil adenoma
8300/3 Basophil carcinoma
8310/0 Clear cell adenoma
8310/3 Clear cell adenocarcinoma, NOS
8311/1 Hypernephroid tumor
8311/3 Hereditary leiomyomatosis and renal cell carcinoma (HRCC)-associated renal cell carcinoma
8312/3 Renal cell carcinoma, NOS
8313/0 Clear cell adenofibroma
8313/1 Clear cell borderline tumor
8313/3 Clear cell adenocarcinofibroma
8314/3 Lipid-rich carcinoma
8315/3 Glycogen-rich carcinoma
8316/1 Multilocular cystic renal neoplasm of low malignant potential
8316/3 Cyst-associated renal cell carcinoma
8317/3 Renal cell carcinoma, chromophobe type
8318/3 Renal cell carcinoma, sarcomatoid
8319/3 Collecting duct carcinoma
8320/3 Granular cell carcinoma
8321/0 Chief cell adenoma
8322/0 Water-clear cell adenoma
8322/3 Water-clear cell adenocarcinoma
8323/0 Mixed cell adenoma
8323/1 Clear cell papillary renal cell carcinoma
8323/3 Mixed cell adenocarcinoma
8324/0 Lipoadenoma
8325/0 Metanephric adenoma
8330/0 Follicular adenoma, NOS
8330/1 Atypical follicular adenoma
8330/3 Follicular carcinoma, NOS
8331/3 Follicular adenocarcinoma, well differentiated
8332/3 Follicular adenocarcinoma, trabecular
8333/0 Microfollicular adenoma, NOS
8333/3 Fetal adenocarcinoma
8334/0 Macrofollicular adenoma
8335/1 Follicular tumor of uncertain malignant potential
8335/3 Follicular carcinoma, minimally invasive
8336/1 Hyalinizing trabecular tumor
8337/3 Poorly differentiated thyroid carcinoma
8339/3 Follicular carcinoma, encapsulated, angioinvasive
8340/3 Papillary carcinoma, follicular variant
8341/3 Papillary microcarcinoma
8342/3 Papillary carcinoma, oncocytic variant
8343/3 Papillary carcinoma, encapsulated of thyroid
8344/3 Papillary carcinoma, columnar cell
8345/3 Medullary thyroid carcinoma
8346/3 Mixed medullary-follicular carcinoma
8347/3 Mixed medullary-papillary carcinoma
8348/1 Well differentiated tumor of uncertain malignant potential
8349/1 Non-invasive follicular thyroid neoplasm with papillary-like nuclear features (NIFTP)
8350/3 Nonencapsulated sclerosing carcinoma
8360/1 Multiple endocrine adenomas
8361/0 Juxtaglomerular tumor
8370/0 Adrenal cortical adenoma, NOS
8370/3 Adrenal cortical carcinoma
8371/0 Adrenal cortical adenoma, compact cell
8372/0 Adrenal cortical adenoma, pigmented
8373/0 Adrenal cortical adenoma, clear cell
8374/0 Adrenal cortical adenoma, glomerulosa cell
8375/0 Adrenal cortical adenoma, mixed cell
8380/0 Endometrioid adenoma, NOS
8380/1 Endometrioid adenoma, borderline malignancy
8380/2 Endometrioid intraepithelial neoplasia
8380/3 Endometrioid adenocarcinoma, NOS
8381/0 Endometrioid adenofibroma, NOS
8381/1 Endometrioid adenofibroma, borderline malignancy
8381/3 Endometrioid adenofibroma, malignant
8382/3 Endometrioid adenocarcinoma, secretory variant
8383/3 Endometrioid adenocarcinoma, ciliated cell variant
8384/3 Adenocarcinoma, endocervical type

839-842 Adnexal and skin appendage neoplasms
8390/0 Skin appendage adenoma
8390/3 Adnexal adenocarcinoma, NOS
8391/0 Follicular fibroma
8392/0 Syringofibroadenoma
8400/0 Sweat gland adenoma
8400/1 Sweat gland tumor, NOS
8400/3 Sweat gland adenocarcinoma
8401/0 Apocrine adenoma
8401/3 Apocrine adenocarcinoma
8402/0 Hidradenoma, NOS
8402/3 Hidradenocarcinoma
8403/0 Spiradenoma, NOS
8403/3 Malignant eccrine spiradenoma
8404/0 Hidrocystoma
8405/0 Papillary hidradenoma
8406/0 Syringocystadenoma papilliferum
8406/3 Syringocystadenocarcinoma papilliferum
8407/0 Syringoma, NOS
8407/3 Microcystic adnexal carcinoma
8408/0 Eccrine papillary adenoma
8408/3 Digital papillary adenocarcinoma
8409/0 Poroma, NOS
8409/2 Porocarcinoma in situ
8409/3 Porocarcinoma, NOS
8410/0 Sebaceoma
8410/3 Sebaceous carcinoma
8413/3 Eccrine adenocarcinoma
8420/0 Ceruminous adenoma
8420/3 Ceruminous adenocarcinoma

843 Mucoepidermoid neoplasms
8430/1 Mucoepidermoid tumor
8430/3 Mucoepidermoid carcinoma

844-849 Cystic, mucinous and serous neoplasms
8440/0 Cystadenoma, NOS
8440/3 Cystadenocarcinoma, NOS
8441/0 Serous cystadenoma, NOS
8441/2 Serous intraepithelial carcinoma
8441/3 Serous carcinoma, NOS
8442/1 Serous borderline tumor, NOS
8443/0 Clear cell cystadenoma
8450/0 Papillary cystadenoma, NOS
8450/3 Papillary cystadenocarcinoma, NOS
8451/1 Papillary cystadenoma, borderline malignancy
8452/1 Solid pseudopapillary tumor of ovary
8452/3 Solid pseudopapillary neoplasm of the pancreas
8453/0 Intraductal Papillary mucinous adenoma
8453/2 Intraductal Papillary mucinous neoplasm with high grade dysplasia
8453/3 Intraductal Papillary mucinous neoplasm with an associated invasive carcinoma
8454/0 Cystic tumor of atrio-ventricular node
8460/2 Serous borderline tumor, micropapillary variant
8460/3 Low grade serous carcinoma
8461/0 Serous surface papilloma
8461/3 High grade serous carcinoma
8470/0 Mucinous cystadenoma, NOS
8470/2 Mucinous cystic neoplasm with high grade dysplasia
8470/3 Mucinous cystadenocarcinoma, NOS
8472/1 Mucinous cystic tumor of borderline malignancy
8474/0 Seromucinous cystadenoma
8474/1 Seromucinous borderline tumor
8474/3 Seromucinous carcinoma
8480/0 Mucinous adenoma
8480/1 Low grade appendiceal mucinous neoplasm
8480/3 Mucinous adenocarcinoma
8480/6 Pseudomyxoma peritonei
8481/3 Mucin-producing adenocarcinoma
8482/3 Mucinous carcinoma, gastric type
8490/3 Signet ring cell carcinoma
8490/6 Metastatic signet ring cell carcinoma

850-854 Ductal and lobular neoplasms
8500/2 Intraductal carcinoma, noninfiltrating, NOS
8500/3 Infiltrating duct carcinoma, NOS
8501/2 Comedocarcinoma, noninfiltrating
8501/3 Comedocarcinoma, NOS
8502/3 Secretory carcinoma
8503/0 Intraductal papilloma
8503/2 Noninfiltrating intraductal papillary adenocarcinoma
8503/3 Intraductal papillary adenocarcinoma with invasion
8504/0 Intracystic papillary adenoma
8504/2 Encapsulated papillary carcinoma
8504/3 Encapsulated papillary carcinoma with invasion
8505/0 Intraductal papillomatosis, NOS
8506/0 Adenoma of nipple
8507/2 Intraductal micropapillary carcinoma
8507/3 Invasive micropapillary carcinoma of breast
8508/3 Cystic hypersecretory carcinoma
8509/2 Solid papillary carcinoma in situ
8509/3 Solid papillary carcinoma with invasion
8510/3 Medullary carcinoma, NOS
8512/3 Medullary carcinoma with lymphoid stroma
8513/3 Atypical medullary carcinoma
8514/3 Duct carcinoma, desmoplastic type
8519/2 Lobular carcinoma in situ, pleomorphic
8520/2 Lobular carcinoma in situ, NOS
8520/3 Lobular carcinoma, NOS
8521/3 Infiltrating ductular carcinoma
8522/2 Intraductal carcinoma and lobular carcinoma in situ
8522/3 Infiltrating duct and lobular carcinoma
8523/3 Infiltrating duct mixed with other types of carcinoma
8524/3 Infiltrating lobular mixed with other types of carcinoma
8525/3 Polymorphous adenocarcinoma
8530/3 Inflammatory carcinoma
8540/3 Paget disease, mammary
8541/3 Paget disease and infiltrating duct carcinoma of breast
8542/3 Paget disease, extramammary
8543/3 Paget disease and intraductal carcinoma of breast

855 Acinar cell neoplasms
8550/0 Acinar cell adenoma
8550/1 Acinar cell tumor
8550/3 Acinar cell carcinoma
8551/3 Acinar cell cystadenocarcinoma
8552/3 Mixed acinar-ductal carcinoma

856-857 Complex epithelial neoplasms
8560/0 Mixed squamous cell and glandular papilloma
8560/3 Adenosquamous carcinoma
8561/0 Adenolymphoma
8562/3 Epithelial-myoepithelial carcinoma
8563/0 Lymphadenoma
8570/3 Adenocarcinoma with squamous metaplasia
8571/3 Adenocarcinoma with cartilaginous and osseous metaplasia
8572/3 Adenocarcinoma with spindle cell metaplasia
8573/3 Adenocarcinoma with apocrine metaplasia
8574/3 Adenocarcinoma with neuroendocrine differentiation
8575/3 Metaplastic carcinoma, NOS
8576/3 Hepatoid adenocarcinoma

858 Thymic epithelial neoplasms
8580/0 Microscopic thymoma
8580/1 Micronodular thymoma with lymphoid stroma
8580/3 Thymoma, NOS
8581/3 Thymoma, type A
8582/3 Thymoma, type AB
8583/3 Thymoma, type B1
8584/3 Thymoma, type B2
8585/3 Thymoma, type B3
8586/3 Thymic carcinoma, NOS
8587/0 Ectopic hamartomatous thymoma
8588/3 Spindle epithelial tumor with thymus-like element
8589/3 Intrathyroid thymic carcinoma

859-867 Specialized gonadal neoplasms
8590/0 Sex cord-stromal tumor, benign
8590/1 Sex cord-gonadal stromal tumor, NOS
8591/1 Sex cord-gonadal stromal tumor, incompletely differentiated
8592/1 Sex cord-gonadal stromal tumor, mixed forms
8593/1 Stromal tumor with minor sex cord elements
8594/1 Mixed germ cell-sex cord-stromal tumor, NOS
8600/0 Thecoma, NOS
8600/3 Thecoma, malignant
8601/0 Thecoma, luteinized
8602/0 Sclerosing stromal tumor
8610/0 Luteoma, NOS
8620/1 Adult granulosa cell tumor of testis
8620/3 Adult granulosa cell tumor of ovary
8621/1 Granulosa cell-theca cell tumor
8622/0 Granulosa cell tumor of the testis, juvenile
8622/1 Granulosa cell tumor, juvenile
8623/1 Sex cord tumor with annular tubules
8630/0 Androblastoma, benign
8630/1 Androblastoma, NOS
8630/3 Androblastoma, malignant
8631/0 Sertoli-Leydig cell tumor, well differentiated
8631/1 Sertoli-Leydig cell tumor of intermediate differentiation
8631/3 Sertoli-Leydig cell tumor, poorly differentiated
8632/1 Gynandroblastoma
8633/1 Sertoli-Leydig cell tumor, retiform
8634/1 Sertoli-Leydig cell tumor, intermediate differentiation, with heterologous elements
8634/3 Sertoli-Leydig cell tumor, poorly differentiated, with heterologous elements
8640/1 Sertoli cell tumor, NOS
8640/3 Sertoli cell carcinoma
8641/0 Sertoli cell tumor with lipid storage
8642/1 Large cell calcifying Sertoli cell tumor
8643/1 Intratubular large cell hyalinizing Sertoli cell neoplasia
8650/0 Leydig cell tumor of the ovary, NOS
8650/1 Leydig cell tumor of the testis, NOS
8650/3 Leydig cell tumor, malignant
8660/0 Hilus cell tumor
8670/0 Lipid cell tumor of ovary
8670/3 Steroid cell tumor, malignant
8671/0 Adrenal rest tumor

868-871 Paragangliomas and glomus tumors
8680/3 Paraganglioma, NOS
8681/3 Sympathetic paraganglioma
8682/3 Parasympathetic paraganglioma
8683/0 Gangliocytic paraganglioma
8690/3 Middle ear paraganglioma
8691/3 Aortic body tumor
8692/3 Carotid body paraganglioma
8693/3 Extra-adrenal paraganglioma, NOS
8700/3 Pheochromocytoma, NOS
8710/3 Glomangiosarcoma
8711/0 Glomus tumor, NOS
8711/1 Glomangiomatosis
8711/3 Glomus tumor, malignant
8712/0 Glomangioma
8713/0 Glomangiomyoma
8714/0 Perivascular epithelioid tumor, benign
8714/3 Perivascular epithelioid tumor, malignant

872-879 Nevi and melanomas
8720/0 Pigmented nevus, NOS
8720/2 Melanoma in situ
8720/3 Malignant melanoma, NOS
8721/3 Nodular melanoma
8722/0 Balloon cell nevus
8722/3 Balloon cell melanoma
8723/0 Halo nevus
8723/3 Malignant melanoma, regressing
8725/0 Neuronevus
8726/0 Magnocellular nevus
8727/0 Dysplastic nevus
8728/0 Meningeal melanocytosis
8728/1 Meningeal melanocytoma
8728/3 Meningeal melanomatosis
8730/0 Nonpigmented nevus
8730/3 Amelanotic melanoma
8740/0 Junctional nevus, NOS
8740/3 Malignant melanoma in junctional nevus
8741/2 Precancerous melanosis, NOS
8741/3 Malignant melanoma in precancerous melanosis
8742/0 Lentiginous melanocytic nevus
8742/2 Lentigo maligna
8742/3 Lentigo maligna melanoma
8743/3 Low cumulative sun damage melanoma
8744/0 Acral nevus
8744/3 Acral melanoma
8745/3 Desmoplastic melanoma
8746/3 Mucosal lentiginous melanoma
8750/0 Dermal nevus
8760/0 Compound nevus
8761/0 Congenital melanocytic nevus, NOS
8761/1 Giant pigmented nevus, NOS
8761/3 Malignant melanoma arising in giant congenital nevus
8762/1 Proliferative dermal lesion in congenital nevus
8770/0 Epithelioid and spindle cell nevus
8770/3 Malignant Spitz tumor
8771/0 Epithelioid cell nevus
8771/3 Epithelioid cell melanoma
8772/0 Spindle cell nevus, NOS
8772/3 Spindle cell melanoma, NOS
8773/3 Spindle cell melanoma, type A
8774/3 Spindle cell melanoma, type B
8780/0 Blue nevus, NOS
8780/1 Pigmented epithelioid melanocytoma
8780/3 Blue nevus, malignant
8790/0 Cellular blue nevus

880 Soft tissue tumors and sarcomas, NOS
8800/0 Soft tissue tumor, benign
8800/3 Sarcoma, NOS
8800/9 Sarcomatosis, NOS
8801/3 Spindle cell sarcoma
8802/1 Pleomorphic hyalinizing angiectatic tumor
8802/3 Giant cell sarcoma
8803/3 Small cell sarcoma
8804/3 Epithelioid sarcoma
8805/3 Undifferentiated sarcoma
8806/3 Desmoplastic small round cell tumor

881-883 Fibromatous neoplasms
8810/0 Fibroma, NOS
8810/1 Cellular fibroma
8810/3 Fibrosarcoma, NOS
8811/0 Fibromyxoma, NOS
8811/1 Myxoinflammatory fibroblastic sarcoma
8811/3 Myxofibrosarcoma
8812/0 Periosteal fibroma
8812/3 Periosteal fibrosarcoma
8813/0 Fibroma of tendon sheath
8813/1 Palmar/plantar type fibromatosis
8813/3 Fascial fibrosarcoma
8814/3 Infantile fibrosarcoma
8815/0 Solitary fibrous tumor/Hemangiopericytoma, grade 1
8815/1 Solitary fibrous tumor, NOS
8815/3 Solitary fibrous tumor, malignant
8816/0 Calcifying aponeurotic fibroma
8817/0 Calcifying fibrous tumor
8818/0 Fibrous dysplasia
8820/0 Elastofibroma
8821/1 Aggressive fibromatosis
8822/1 Abdominal fibromatosis
8823/0 Sclerotic fibroma
8823/1 Desmoplastic fibroma
8824/0 Myofibroma
8824/1 Myofibromatosis
8825/0 Myofibroblastoma
8825/1 Myofibroblastic tumor, NOS
8825/3 Myofibroblastic sarcoma
8826/0 Angiomyofibroblastoma
8827/1 Myofibroblastic tumor, peribronchial
8828/0 Nodular fasciitis
8830/0 Benign fibrous histiocytoma, NOS
8830/1 Atypical fibrous histiocytoma
8830/3 Malignant fibrous histiocytoma
8831/0 Histiocytoma, NOS
8832/0 Dermatofibroma, NOS
8832/1 Dermatofibrosarcoma protuberans, NOS
8832/3 Dermatofibrosarcoma protuberans, fibrosarcomatous
8833/1 Pigmented dermatofibrosarcoma protuberans
8834/1 Giant cell fibroblastoma
8835/1 Plexiform fibrohistiocytic tumor
8836/1 Angiomatoid fibrous histiocytoma

884 Myxomatous neoplasms
8840/0 Myxoma, NOS
8840/3 Myxosarcoma
8841/0 Angiomyxoma, NOS
8842/0 Ossifying fibromyxoid tumor, NOS
8842/3 Ossifying fibromyxoid tumor, malignant

885-888 Lipomatous neoplasms
8850/0 Lipoma, NOS
8850/1 Atypical lipomatous tumor
8850/3 Liposarcoma, NOS
8851/0 Fibrolipoma
8851/1 Lipofibromatosis
8851/3 Liposarcoma, well differentiated, NOS

The hierarchy described above: ICD-O-3 International Classification of Diseases for Oncology
KEGG BRITE hierarchy br08420
